Kinetic measurements of one enzymatic reaction
Homo sapiens: phosphoglycerate kinase (EC 2.7.2.3), PGK1 (P00558). Source: Phosphorylation of pyrimidine L-deoxynucleoside analog diphosphates. Kinetics of phosphorylation and dephosphorylation of nucleoside analog diphosphates and triphosphates by 3-phosphoglycerate kinase (PMID 12080078).
  forward direction; tissue Hep-G2 cell; rate law Michaelis-Menten; recombinant; pH 7.5, 37 °C; kcat 844.5 ± 230.4 s^-1, concentration(Glycerate 1,3-bisphosphate) 0.004 M, Km(dADP) 0.0004881 ± 1.25e-05 M
  reverse direction; tissue Hep-G2 cell; rate law Michaelis-Menten; recombinant; pH 7.5, 37 °C; Km(dATP) 7.36e-05 ± 1.42e-05 M, kcat 0.03 ± 0.005 s^-1, concentration(Glycerate 3-phosphate) 0.004 M
  forward direction; tissue Hep-G2 cell; Km(dADP) 0.0002294 ± 1.68e-05 M, concentration(Glycerate 1,3-bisphosphate) 0.004 M, kcat 99.8 ± 7.7 s^-1
  forward direction; tissue Hep-G2 cell; concentration(Glycerate 1,3-bisphosphate) 0.004 M, Km(dADP) 0.0005696 ± 9.45e-05 M, kcat 0.3 ± 0.007 s^-1
  forward direction; tissue Hep-G2 cell; concentration(Glycerate 1,3-bisphosphate) 0.004 M, Km(dADP) 0.0002011 ± 1.98e-05 M, kcat 2.4 ± 0.4 s^-1
  forward direction; tissue Hep-G2 cell; kcat 2.2 ± 0.5 s^-1, Km(dADP) 0.0004825 ± 2.92e-05 M, concentration(Glycerate 1,3-bisphosphate) 0.004 M
  forward direction; tissue Hep-G2 cell; concentration(Glycerate 1,3-bisphosphate) 0.004 M, Km(dADP) 0.0006391 ± 7.79e-05 M, kcat 15.3 ± 1.5 s^-1
  reverse direction; tissue Hep-G2 cell; kcat 0.1567 ± 0.04167 s^-1, Km(dATP) 9.28e-05 ± 7.5e-06 M, concentration(Glycerate 3-phosphate) 0.004 M
  reverse direction; tissue Hep-G2 cell; concentration(Glycerate 3-phosphate) 0.004 M, kcat 0.1917 ± 0.006667 s^-1, Km(dATP) 8.79e-05 ± 1.89e-05 M
  reverse direction; tissue Hep-G2 cell; concentration(Glycerate 3-phosphate) 0.004 M, Km(dATP) 6.88e-05 ± 1.19e-05 M, kcat 0.1533 ± 0.015 s^-1
  reverse direction; tissue Hep-G2 cell; kcat 0.07 ± 0.006667 s^-1, Km(dATP) 8.86e-05 ± 2.05e-05 M, concentration(Glycerate 3-phosphate) 0.004 M
Saccharomyces cerevisiae: phosphoglycerate kinase (EC 2.7.2.3), PGK1 (P00560). Source: Inhibition of phosphoglycerate kinase by salicylates (PMID 343818).
  reverse direction; rate law Michaelis-Menten; pH 7.8, 25 °C; Km(dATP) 0.00345 M

Reaction: Glycerate 1,3-bisphosphate + dADP <-> Glycerate 3-phosphate + dATP (SABIO-RK)